(GlcNAc)1 (MurNAc)1 (D-Ala-D-Ala-Lys-D-Glu-Ala)1 (PP-Und)1
KEGG glycan G10550

## Properties
- Composition: (GlcNAc)1 (MurNAc)1 (D-Ala-D-Ala-Lys-D-Glu-Ala)1 (PP-Und)1

## Cross-references
- GlyTouCan: G88499BX
